A KEGG ortholog group

Pathways:
* Viral genome structure (map03230)
* Human T-cell leukemia virus 1 infection (map05166)

Functional classification:
* KEGG Orthology (KO) > Brite Hierarchies > Protein families: signaling and cellular processes > Glycosaminoglycan binding proteins
* KEGG Orthology (KO) > Brite Hierarchies > Viral protein families > Viral proteins
* KEGG Orthology (KO) > Brite Hierarchies > Viral protein families > Viral fusion proteins
* Glycosaminoglycan binding proteins > Heparan sulfate / Heparin > Microbial pathogens
* Viral proteins > ssRNA-RT viruses > Human T-cell leukemia virus
* Viral fusion proteins > Class I fusion proteins > Retroviridae

This ortholog is Deltaretrovirus envelope glycoprotein gp62.
KEGG ortholog K19259
Symbol: env

References:
* Mota-Miranda AC et al. Molecular study of HBZ and gp21 human T cell leukemia virus type 1 proteins isolated from different clinical profile infected individuals. AIDS Res Hum Retroviruses 29:1370-2 (2013) PMID:23800288
